GEMM_RNA_motif regulon
Clostridium phytofermentans ISDg, RegPrecise 3

Biological process: Second messenger response
Effector: Cyclic diguanylate
Regulator family: RF01051
Regulog: GEMM_RNA_motif - Clostridiaceae
Regulator type: RNA regulatory element
Size: 2 genes in 2 operons
Method: comparative genomics reconstruction; positions are relative to the first gene's start codon

Regulated operons:
- CLOBOL_02760. Element: AACGATAATAGCAAA... at -99 (score 62.8). Genes: CLOBOL_02760: transglutaminase domain protein.
- Cphy_1136. Element: TATAAATTTAGCAAA... at -229 (score 67.3). Genes: Cphy_1136: diguanylate cyclase/phosphodiesterase with PAS/PAC sensor(s).
